Kinetic measurements of one enzymatic reaction
Homo sapiens: Phosphoric monoester hydrolases (EC 3.1.3), NT5M (Q9NPB1). Source: Cytosolic and mitochondrial deoxyribonucleotidases: activity with substrate analogs, inhibitors and implications for therapy (PMID 12907246).
  forward direction; rate law Michaelis-Menten; recombinant; pH 7.5; Vmax/Km(2',3'-Didehydro-3'-deoxythymidine 5'-phosphate) 0.7833 katal M^-1 g^-1, Km(2',3'-Didehydro-3'-deoxythymidine 5'-phosphate) 0.0003 M, Vmax 0.0002333 katal g^-1

Reaction: H2O + 2',3'-Didehydro-3'-deoxythymidine 5'-phosphate <-> Phosphate + Stavudine (SABIO-RK)